EC 1.7.3.3: factor-independent urate hydroxylase (BRENDA) (part 2 of 5)

Montalbini, P.; Redondo, J.; Caballero, J.L.; Cardenas, J.; Pineda, M. Uricase from leaves. Its purification and characterization from three different higher plants (1997), Planta, 202, 277-283.
Organisms: Cicer arietinum, Triticum aestivum, Vicia faba
Natural substrates and products: urate + O2 + H2O -> 5-hydroxyisourate + H2O2 [Vicia faba, Triticum aestivum, Cicer arietinum]
Inhibitors (-): neocuproin [Cicer arietinum, Triticum aestivum, Vicia faba]; oxonate [Cicer arietinum, Triticum aestivum, Vicia faba]; xanthine [Cicer arietinum, Triticum aestivum, Vicia faba]
Source tissue: leaf [Vicia faba, Triticum aestivum, Cicer arietinum]
Subunits: tetramer (alpha4, 4 * 32000-34000, SDS-PAGE) [Vicia faba, Triticum aestivum, Cicer arietinum]
Molecular weight: 114000-128000 Da (PAGE, gel filtration) [Cicer arietinum]; 120000-140000 Da (PAGE, gel filtration) [Triticum aestivum]; 120000-122000 Da (PAGE, gel filtration) [Vicia faba]

Capote-Mainez, N.; Sanchez, F. Characterization of the common bean uricase II and its expression in organs other than nodules (1997), Plant Physiol., 115, 1307-1317.
Organisms: Phaseolus vulgaris
Natural substrates and products: urate + O2 + H2O -> 5-hydroxyisourate + H2O2
Specific activity: 3.74 µmol/min/mg (cotyledons, 4 d old); 13.3 µmol/min/mg (hypocotyls, 4 d old); 15.4 µmol/min/mg (roots, 4 d old); 1790 µmol/min/mg (nodules, 21 d old)
Source tissue: cotyledon; hypocotyl; root
Names used: uricase II

Montalbini, P.; Aguilar, M.; Pineda, M. Isolation and characterization of uricase from bean leaves and its comparison with uredospore enzymes (1999), Plant Sci., 147, 139-147.
Organisms: Phaseolus vulgaris, Uromyces phaseoli, Uromyces viciae-fabae, Vicia faba
Natural substrates and products: urate + O2 + H2O -> 5-hydroxyisourate + H2O2 [Phaseolus vulgaris, Vicia faba, Uromyces viciae-fabae, Uromyces phaseoli]
Inhibitors (-): oxonate (0.025 mM 90% inhibition) [Phaseolus vulgaris, Uromyces phaseoli, Uromyces viciae-fabae]; oxonate [Vicia faba]; xanthine (0.05 mM 60-75% inhibition) [Phaseolus vulgaris, Uromyces phaseoli, Uromyces viciae-fabae]; xanthine [Vicia faba]
KM: 0.015 mM for uric acid [Phaseolus vulgaris]; 0.021 mM for uric acid [Vicia faba]; 0.032 mM for uric acid [Uromyces phaseoli]; 0.034 mM for uric acid [Uromyces viciae-fabae]
Specific activity: 1.87 µmol/min/mg [Phaseolus vulgaris]; 2.04 µmol/min/mg [Uromyces viciae-fabae]; 3.11 µmol/min/mg [Uromyces phaseoli]
Source tissue: leaf [Phaseolus vulgaris, Vicia faba]; uredospore [Uromyces viciae-fabae, Uromyces phaseoli]
Molecular weight: 120000-122000 Da [Vicia faba]; 124000 Da (PAGE) [Uromyces viciae-fabae, Uromyces phaseoli]; 128000 Da (PAGE) [Phaseolus vulgaris]
pH range: 8-9 [Uromyces phaseoli]; 8.5-9.1 [Uromyces viciae-fabae]; 8.6-9.5 [Vicia faba]; 9-9.7 [Phaseolus vulgaris]

Vivares, D.; Bonnete, F. X-ray scattering studies of Aspergillus flavus urate oxidase: towards a better understanding of PEG effects on the crystallization of large proteins (2002), Acta Crystallogr. Sect. D, 58, 472-479.
Organisms: Aspergillus flavus
Subunits: tetramer
Molecular weight: 128000 Da
Crystal structure: crystallization of large proteins in the presence of polyethylene glycol

Retailleau, P.; Colloc'h, N.; Vivares, D.; Bonnete, F.; Castro, B.; El-Hajji, M.; Mornon, J.P.; Monard, G.; Prange, T. Complexed and ligand-free high-resolution structures of urate oxidase (Uox) from Aspergillus flavus: a reassignment of the active-site binding mode (2004), Acta Crystallogr. Sect. D, 60, 453-462.
Organisms: Aspergillus flavus
Crystal structure: sitting-drop vapour-diffusion method at room temperature
Names used: Uox

Retailleau, P.; Colloc'h, N.; Vivares, D.; Bonnete, F.; Castro, B.; El Hajji, M.; Prange, T. Urate oxidase from Aspergillus flavus: new crystal-packing contacts in relation to the content of the active site (2005), Acta Crystallogr. Sect. D, 61, 218-229.
Organisms: Aspergillus flavus
Crystal structure: sitting-drop vapour-difusion method. Four different crystal forms of Uox are analyzed. In the presence of uracil and 5,6-diaminouracil crystals usually belong to the trigonal space group P3(1)21, the asymmetric unit of which contains one tetramer of Uox. Chemical oxidation of 5,6-diaminouracil within the protein may occur, leading to the canonical (I222) packing with one subunit per asymmetric unit. Coexistence of two crystal forms, P2(1) with two tetramers per asymmetric unit and I222, is found in the same crystallization drop containing another inhibitor, guanine. A fourth form, P2(1)2(1)2 with one tetramer per asymmetric unit, results in the presence of cymelarsan, an additive
Cloning: expression in Saccharomyces cerevisiae
Purification: recombinant enzyme

Fraisse, L.; Bonnet, M.C.; de Farcy, J.P.; Agut, C.; Dersigny, D.; Bayol, A. A colorimetric 96-well microtiter plate assay for the determination of urate oxidase activity and its kinetic parameters (2002), Anal. Biochem., 309, 173-179.
Organisms: Aspergillus flavus
Protein: uaZ (Q00511) (expressed in Saccharomyces cerevisiae)
Substrates and products: urate + O2 + H2O -> 5-hydroxyisourate + H2O2
KM: 0.0472 mM for Urate (Rasburicase)
kcat: 18.1 s-1 for Urate (Rasburicase)
Application: analysis (a colorimetric 96-well microtiter plate assay for the determination of urate oxidase activity and its kinetic parameters based on hydrogen peroxide quantitation. The general advantages of the colorimetric assay are easy handling of large amounts of samples at the same time, the possibility of automation, and the need for less material)
Names used: ELITEK; Rasburicase

Huang, Y.; Ito, R.; Miura, S.; Yokota, S.; Oda, T.; Ito, M. Altered antigenic disposition of peroxisomal urate oxidase in PEX5-defective Chinese hamster ovary cells (2003), Biochem. Biophys. Res. Commun., 302, 703-709.
Organisms: Cricetulus griseus
Localisation: membrane (the enzyme is mainly localized in the membrane of PEX5-defective mutant cells); peroxisome (the enzyme is mainly localized in the peroxisomal matrix of wild-type cells)
Source tissue: CHO cell (wild-type and PEX5-defective CHO cell lines each stable producing the enzyme)

Imhoff, R.D.; Power, N.P.; Borrok, M.J.; Tipton, P.A. General base catalysis in the urate oxidase reaction: evidence for a novel Thr-Lys catalytic diad (2003), Biochemistry, 42, 4094-4100.
Organisms: Bacillus subtilis
Substrates and products: urate + O2 + H2O -> 5-hydroxyisourate + H2O2 (it is proposed that T69 and K9 form a catalytic diad in which K9 deprotonates T69 to allow it to abstract the proton from the N9 position of the substrate to generate the dianion)
KM: 0.028 mM for Urate (pH 8.0, mutant enzyme D70A); 0.034 mM for Urate (pH 8.0, wild-type enzyme); 0.051 mM for Urate (pH 8.0, mutant enzyme K9M); 0.17 mM for Urate (pH 8.0, mutant enzyme T69A); 0.547 mM for Urate (pH 8.0, mutant enzyme T69A/K9M); 1.05 mM for Urate (pH 8.0, mutant enzyme T69V)
Variants: D79A (the KM-value for urate is 82% of the wild-type value); K9M (mutant enzyme has a maximal velocity of 0.4% of the wild-type value. Ionization at pH 6.4 that is observed with the wild-type enzyme is absent in the mutant. The KM-value for urate is 1.5fold higher than that of the wild-type enzyme); T69A (mutant enzyme has a maximal velocity of 3% of the wild-type value. Ionization at pH 6.4 that is observed with the wild-type enzyme is absent in the mutant. The KM-value for urate is 5fold higher than that of the wild-type enzyme); T69A/K9M (the KM-value for urate is 16.1fold higher than that of the wild-type enzyme); T69V (the KM-value for urate is 30.9fold higher than that of the wild-type enzyme)

Bayol, A.; Capdevielle, J.; Malazzi, P.; Buzy, A.; Claude Bonnet, M.; Colloc'h, N.; Mornon, J.P.; Loyaux, D.; Ferrara, P. Modification of a reactive cysteine explains differences between rasburicase and uricozyme, a natural Aspergillus flavus uricase (2002), Biotechnol. Appl. Biochem., 36, 21-31.
Organisms: Aspergillus flavus
Protein: uaZ (Q00511) (uaZ (Q00511): expressed in Saccharomyces cerevisiae)
Subunits: x * 62000, rasburicase, SDS-PAGE
Molecular weight: 62000 Da (x * 62000, rasburicase, SDS-PAGE)
pI: isoelectric focusing presents a trail of pI values between 6.55 and 7.6; 7.6 (isoelectric focusing, rasburicase)
Crystal structure: Rasburicase
Names used: ELITEK; Rasburicase; Uricoenzyme

Farley, P.C.; Santosa, S. Regulation of expression of the Rhizopus oryzae uricase and urease enzymes (2002), Can. J. Microbiol., 48, 1104-1108.
Organisms: Rhizopus arrhizus
Localisation: intracellular
Source tissue: mycelium (no uricase is detected in mycelium grown in minimal medium containing NH4Cl as sole nitrogen source. Uricase activity is increased 10fold to 40fold under derepression conditions and is induced by exogenous uric acid)

Huang, S.H.; Wu, T.K. Modified colorimetric assay for uricase activity and a screen for mutant Bacillus subtilis uricase genes following StEP mutagenesis (2004), Eur. J. Biochem., 271, 517-523.
Organisms: Bacillus subtilis
Subunits: x * 98000, uricase-MBP fusion protein
Molecular weight: 98000 Da (x * 98000, uricase-MBP fusion protein)
Purification: uricase-MBP fusion protein
Application: analysis (modified colorimetric assay for uricase activity in flexible 96-well microtiter plates using the uricase/uric acid/horseradish peroxidase/4-aminoantipyrine/3,5-dichloro-2-hydroxybenzene sulfonate colorimetric reaction. The method is much more efficient than the conventional ones and greatly reduces assay time from 4 days to less than 20 h)
Names used: uricase

Suzuki, K.; Sakasegawa, S.I.; Misaki, H.; Sugiyama, M. Molecular cloning and expression of uricase gene from Arthrobacter globiformis in Escherichia coli and characterization of the gene product (2004), J. Biosci. Bioeng., 98, 153-158.
Organisms: Arthrobacter globiformis, Arthrobacter globiformis FERM BP-360
Protein: FERM BP-360 [Arthrobacter globiformis, Arthrobacter globiformis FERM BP-360]
Natural substrates and products: urate + O2 + H2O -> 5-hydroxyisourate + H2O2 (enzyme production is induced by addition of uric acid to the culture medium) [Arthrobacter globiformis, Arthrobacter globiformis FERM BP-360]
Metals and ions: Cu2+ (enzyme contains copper, inhibited by excessive addition of Cu2+) [Arthrobacter globiformis]
Inhibitors (-): Cu2+ (enzyme contains copper, inhibited by excessive addition of Cu2+, 98% inhibition by 1 mM CuCl2, 97% inhibition by 1 mM CuSO4) [Arthrobacter globiformis]; no inhibition by 1 mM Fe(ClO4)3 or 1 mM AgNO3 [Arthrobacter globiformis]; ZnCl2 (1 mM, 91% inhibition) [Arthrobacter globiformis]
KM: 0.075 mM for Urate (pH 7.0, 37°C) [Arthrobacter globiformis]
Localisation: intracellular [Arthrobacter globiformis]
Subunits: tetramer (4 * 33000, SDS-PAGE) [Arthrobacter globiformis]; tetramer (4 * 33858, calculation from nucleotide sequence) [Arthrobacter globiformis]
Molecular weight: 33000 Da (4 * 33000, SDS-PAGE) [Arthrobacter globiformis]; 33858 Da (4 * 33858, calculation from nucleotide sequence) [Arthrobacter globiformis]; 117000 Da (gel filtration) [Arthrobacter globiformis]
pH optimum: 7-7.5 [Arthrobacter globiformis]
pI: 4.96 (isoelectric focusing, pH gradient 3.5-9.5) [Arthrobacter globiformis]
pH stability: 8.5-11 (stable) [Arthrobacter globiformis]
Thermal stability: 60 °C (10 min, stable) [Arthrobacter globiformis]
Cloning: expression in Escherichia coli, Escherichia coli harboring pUOD1 produces 20fold higher uricase than the original Arthrobacter strain, even without an inducer [Arthrobacter globiformis]
Names used: Urate oxidase [Arthrobacter globiformis]; uricase [Arthrobacter globiformis]

Tipton, P.A. Urate oxidase:single-turnover stopped-flow techniques for detecting two discrete enzyme-bound intermediates (2002), Methods Enzymol., 354, 310-319.
Organisms: Glycine max
Substrates and products: urate + O2 + H2O -> 5-hydroxyisourate + H2O2 (detection of two discrete enzyme-bound intermediates by single-turnover stopped-flow techniques)
Source tissue: root nodule

Montalbini, P.; Aguilar, M.; Caballero, J.L.; Piedras, P.; Redondo, J.; Pineda, M. Purification, quantification and gene expression of urate oxidases in rust-infected bean leaves (2002), Physiol. Mol. Plant Pathol., 61, 141-150.
Organisms: Phaseolus vulgaris
Protein: cultivar Golden Gate
Source tissue: leaf (activity increases once the haustorium has differentiated after Uromyces phaseoli infection. A up-regulation of urate oxidase gene expression occurs at the post-transcriptional level rather than an overexpression of the urate oxidase gene. A general pathogenic effect and host urate oxidase, and purine pool depauperation)

Redondo-Nevado, J.; Aguilar, M.; Caballero, J.L.; Pineda, M. Structural and genomic organization, cDNA characterization and expression analysis of the urate oxidase gene from chickpea (Cicer arietinum) (2004), Physiol. Plant., 121, 358-368.
Organisms: Cicer arietinum
Protein: nodulin-35 (Q9LD80)
Substrates and products: urate + O2 + H2O -> 5-hydroxyisourate + H2O2
KM: 0.0047 mM for Urate (GST-uricase fusion protein); 0.0053 mM for Urate (GST-free recombinant uricase)
Source tissue: leaf; root (nodule)
pH optimum: 9
pI: 9.38 (calculation from nucleotide sequence)
Cloning: complete cDNA and genomic DNA fragment coding for urate oxidase is isolated and characterized, heterologous expression in Escherichia coli

Saeed, H.M.; Abdel-Fattah, Y.R.; Gohar, Y.M.; Elbaz, M.A. Purification and characterization of extracellular Pseudomonas aeruginosa urate oxidase enzyme (2004), Pol. J. Microbiol., 53, 45-52.
Organisms: Pseudomonas aeruginosa
Substrates and products: urate + O2 + H2O -> 5-hydroxyisourate + H2O2
Metals and ions: CaCl2 (enhances activity); NaCl (enhances activity)
Inhibitors (-): CoSO4; EDTA; FeSO4; KCN; ZnSO4
Localisation: extracellular
Subunits: monomer (1 * 64000)
Molecular weight: 64000 Da (1 * 64000)
pH optimum: 9
Temperature optimum: 30 °C
Names used: Urate oxidase

Kim, W.K.; Patterson, P.H. Production of an egg yolk antibody specific to microbial uricase and its inhibitory effects on uricase activity (2003), Poult. Sci., 82, 1554-1558.
Organisms: Arthrobacter globiformis
Inhibitors (-): production of an egg yolk antibody specific to microbial uricase and its inhibitory effects on uricase activity

Budayova-Spano, M.; Bonnete, F.; Ferte, N.; El Hajji, M.; Meilleur, F.; Blakeley, M.P.; Castro, B. A preliminary neutron diffraction study of rasburicase, a recombinant urate oxidase enzyme, complexed with 8-azaxanthin (2006), Acta crystallogr. Sect. F, 62, 306-309.
Organisms: Aspergillus flavus
Substrates and products: urate + O2 + H2O -> 5-hydroxyisourate + H2O2
Crystal structure: sitting drop vapour diffusion method using buffered D2O
Cloning: expressed in Saccharomyces cerevisiae
Purification: Superdex S200PG gel filtration
Names used: Fasturtec (trade name of rasburicase); Rasburicase (recombinant Uox); Uox; Uricozyme (trade name of urate oxidase from Aspergillus flavus)

Doll, C.; Bell, A.F.; Power, N.; Tonge, P.J.; Tipton, P.A. Procatalytic ligand strain. Ionization and perturbation of 8-nitroxanthine at the urate oxidase active site (2005), Biochemistry, 44, 11440-11446.
Organisms: Bacillus subtilis
Substrates and products: urate + O2 + H2O -> 5-hydroxyisourate + H2O2
Inhibitors (-): 8-nitroxanthine
Ki: 0.0021 mM for 8-nitroxanthine (competitive inhibitor versus urate at pH 8.0)
KM: 0.0000135 mM for Urate (mutant enzyme K9M, apparent Km in air-saturated buffer); 0.00002 mM for Urate (mutant enzyme F179A, apparent Km in air-saturated buffer); 0.00156 mM for Urate (mutant enzyme F179Y, apparent Km in air-saturated buffer); 0.0034 mM for Urate (wild type enzyme, apparent Km in air-saturated buffer)
Variants: F179A (decreases Vmax by 2 orders of magnitude); F179Y (mutation decreases Vmax by 2-fold); K9M (mutant is not able to generate the dianion of urate and is decreased in activity by over 200-fold)
Cloning: expressed in Escherichia coli

Colloch, N.; Girard, E.; Dhaussy, A.; Kahn, R.; Ascone, I.; Mezouar, M.; Fourme, R. High pressure macromolecular crystallography: The 140-MPa crystal structure at 2.3 A resolution of urate oxidase, a 135-kDa tetrameric assembly (2006), Biochim. Biophys. Acta, 1764, 391-397.
Organisms: Aspergillus flavus
Substrates and products: urate + O2 + H2O -> 5-hydroxyisourate + H2O2
Inhibitors (-): 8-Azaxanthine (potent inhibitor)
Subunits: homotetramer (4 * 33750, X-ray crystallography)
Molecular weight: 33750 Da (4 * 33750, X-ray crystallography); 135000 Da
Crystal structure: hanging drop vapour diffusion method

Zhao, Y.; Zhao, L.; Yang, G.; Tao, J.; Bu, Y.; Liao, F. Characterization of an uricase from Bacillus fastidious A.T.C.C. 26904 and its application to serum uric acid assay by a patented kinetic uricase method (2006), Biotechnol. Appl. Biochem., 45, 75-80.
Organisms: Metabacillus fastidiosus
Protein: strain ATCC 26904
Substrates and products: urate + O2 + H2O -> 5-hydroxyisourate + H2O2
Inhibitors (-): xanthine
Ki: 0.041 mM for xanthine (more than 0.03 mM)
KM: 0.204 mM for Urate (at pH 9.2)
Subunits: tetramer (4 * 36000, SDS-PAGE and matrix-assisted laser-desorption ionization-time-of-flight mass spectrometry)
Molecular weight: 36000 Da (4 * 36000, SDS-PAGE and matrix-assisted laser-desorption ionization-time-of-flight mass spectrometry); 151000 Da (Sephadex G-200 gel filtration)
pH optimum: 9-10.5
pH range: 9-10.5
Storage: -12°C, 0.10 mol/l Tris/HCl buffer (pH 8.0), 8 months, less than 20% loss of activity, enzyme remains stable; 4°C, 0.10 mol/l Tris/HCl buffer (pH 8.0), 10 weeks, less than 20% loss of activity
Names used: uricase

Andersen, O.; Aas, T.S.; Skugor, S.; Takle, H.; van Nes, S.; Grisdale-Helland, B.; Helland, S.J.; Terjesen, B.F. Purine-induced expression of urate oxidase and enzyme activity in Atlantic salmon (Salmo salar). Cloning of urate oxidase liver cDNA from three teleost species and the African lungfish Protopterus annectens (2006), FEBS J., 273, 2839-2850.
Organisms: Gadus morhua, Hippoglossus hippoglossus, Protopterus annectens, Salmo salar
Protein: Q3S561 (atlantic cod) [Gadus morhua]; Q3S560 (Atlantic halibut) [Hippoglossus hippoglossus]; Q3S562 (African lungfish) [Protopterus annectens]; Q3S563 [Salmo salar]
Substrates and products: urate + O2 + H2O -> 5-hydroxyisourate + H2O2 [Salmo salar, Protopterus annectens, Gadus morhua, Hippoglossus hippoglossus]
Localisation: peroxisome [Salmo salar, Protopterus annectens, Gadus morhua, Hippoglossus hippoglossus]
Source tissue: brain [Salmo salar]; liver [Salmo salar, Protopterus annectens, Gadus morhua, Hippoglossus hippoglossus]; not in skeletal muscle or kidney [Salmo salar]
Names used: uricase [Salmo salar, Protopterus annectens, Gadus morhua, Hippoglossus hippoglossus]

Gabison, L.; Chiadmi, M.; Colloch, N.; Castro, B.; El Hajji, M.; Prange, T. Recapture of [S]-allantoin, the product of the two-step degradation of uric acid, by urate oxidase (2006), FEBS Lett., 580, 2087-2091.
Organisms: Aspergillus flavus
Protein: uaZ (Q00511)
Substrates and products: 5-hydroxyisourate + O2 -> (S)-allantoin + H2O2 + CO2; urate + O2 + H2O -> 5-hydroxyisourate + H2O2
Crystal structure: sitting drop vapour diffusion method
Cloning: expressed in Saccharomyces cerevisiae
Names used: Uox; uricase

Pan, J.; Pan, X.; Wang, N.; Ghazizadeh, M.; Yeldandi, A. Characterization of the degradation of recombinant rat urate oxidase in tetracycline controlled gene expression cells (2005), J. Electron Microsc. (Tokyo), 54, 385-392.
Organisms: Rattus norvegicus
Localisation: peroxisome
Cloning: expressed in Chinese hamster ovary cells
Names used: Uox

Abdel-Fattah, Y.R.; Saeed, H.M.; Gohar, Y.M.; El-Baz, M.A. Improved production of Pseudomonas aeruginosa uricase by optimization of process parameters through statistical experimental designs (2005), Process Biochem., 40, 1707-1714.
Organisms: Pseudomonas aeruginosa
Metals and ions: CuSO4 (10 mM); FeSO4 (1 mM)
Specific activity: 7.1 U/ml predicted optimum activity
pH optimum: 5.5
Names used: uricase

Li, J.; Chen, Z.; Hou, L.; Fan, H.; Weng, S.; Xu, C.; Ren, J.; Li, B.; Chen, W. High-level expression, purification, and characterization of non-tagged Aspergillus flavus urate oxidase in Escherichia coli (2006), Protein Expr. Purif., 49, 55-59.
Organisms: Aspergillus flavus
Substrates and products: urate + O2 + H2O -> 5-hydroxyisourate + H2O2
Specific activity: 10.5 µmol/min/mg (in the cell lysate); 21.5 µmol/min/mg (after DEAE Sepharose FF chromatography); 25.7 µmol/min/mg (after Phenyl-Sepharose FF chromatography); 27 µmol/min/mg (after HiLoad 26/60 Superdex 75 gel filtration)
Molecular weight: 34000 Da (SDS-PAGE)
pH optimum: 8
Temperature optimum: 30-37 °C
pI: 8.46 (determined by means of P/ACE 5000)
Cloning: expressed in Escherichia coli BL21 (DE3) cells
Purification: DEAE Sepharose FF chromatography, Phenyl-Sepharose FF chromatography and HiLoad 26/60 Superdex 75 gel filtration
Names used: Uox; uricase

Rajoka, M.I.; Rehman, K.U.; Mehraj, M.; Akhtar, M.W.; Zia, M.A. Purification, and properties of a bovine uricase (2006), Protein Pept. Lett., 13, 363-368.
Organisms: Bos taurus
Substrates and products: urate + O2 + H2O -> 5-hydroxyisourate + H2O2
Names used: uricase

Rajoka, M.I.; Khalil-ur-Rehma, K.; Tabish, T.; Zia, M.A. Purification and characterization of caprine kidney uricase, possessing novel kinetic and thermodynamic properties (2006), World J. Microbiol. Biotechnol., 22, 289-291.
Organisms: Capra sp.
Metals and ions: Co2+
Source tissue: kidney
pH optimum: 8.5
Temperature optimum: 40 °C
Temperature range: 35-60 °C
Thermal stability: 100 °C (35% relative activity at 100°C)
Purification: ammonium sulfate precipitation, ion exchange chromatography and gel filtration
Names used: uricase

Juan, E.; Hoque, M.; Shimizu, S.; Hossain, M.; Yamamoto, T.; Imamura, S.; Suzuki, K.; Tsunoda, M.; Amano, H.; Sekiguchi, T.; Takenaka, A. Structures of Arthrobacter globiformis urate oxidase-ligand complexes (2008), ACTA CRYSTALLOGR. SECT. D, 64, 815-822.
Organisms: Arthrobacter globiformis
Protein: uox (D0VWQ1)
Natural substrates and products: urate + O2 + H2O -> 5-hydroxyisourate + H2O2 (ureide pathway)
Cofactors: UOX is unique among the oxygen-requiring enzymes in the sense that it does not need a cofactor to convert uric acid to 5-hydroxyisourate
Inhibitors (-): 8-Azaxanthine (substrate analogue)
Subunits: homotetramer (determined by X-ray diffraction measurements, the AgUOX-native structure is solved by molecular replacement using the program AmoRe, pairs of dimers are stacked face-to-face to form a tetramer)
Crystal structure: crystallizations are performed using the hanging-drop vapour-diffusion method at 19.9°C, structures of crystals soaked with the substrate uric acid, the inhibitor 8-azaxanthin and allantoin are determined at 1.9-2.2 A resolution, 2 homotetramers comprise the asymmetric crystallographic unit, each subunit contains 2 T-fold domains of topology, which are usually found in purine- and pterin-binding enzymes, the uric acid substrate is bound tightly to the enzyme by interactions with Arg180, Leu222 and Gln223 from one subunit and with Thr67 and sp68 of the neighbouring subunit in the tetramer
Cloning: a plasmid containing the AgUOX gene is introduced into the expression host cell Escherichia coli DH1
Purification: by anion exchange and hydropbobic interaction chromatography
Names used: AgUOX; Urate oxidase; uricase

Chen, Z.; Wang, Z.; He, X.; Guo, X.; Li, W.; Zhang, B. Uricase production by a recombinant Hansenula polymorpha strain harboring Candida utilis uricase gene (2008), Appl. Microbiol. Biotechnol., 79, 545-554.
Organisms: Cyberlindnera jadinii
Natural substrates and products: enzyme catalyzes the oxidation of uric acid to a more soluble and easily excreted compound, allantoin; uric acid + O2 + H2O -> 5-hydroxyisourate + H2O2 (purine degradation)
Specific activity: among the parameters investigated in shaking flask cultures, the pH value of medium and inoculum size has great influence on the recombinant uricase production, the maximum extracellular uricase yield of 2.6 U/ml is obtained in shaking flask culture; at pH 5.5, the extracellular uricase production reaches top of 7.5 U/ml at 58 h, when fermentation is performed at pH 6.5 for 62 h, 14.5 U/ml of extracellular uricase and 23.3 U/ml of intracellular uricase are produced, the total specific uricase production at pH 6.5 is 1.7times of that at pH 5.5; in high density fermentation in YPG medium at 37°C, extracellular uricase activity increases significantly during the first 40 h, highest extracellular uricase level of 52.3 U/ml is obtained after 58 h of induction, as well as the intracellular activity of 60.3 U/ml, after 86 h of fermentation and 58 h of induction, a total uricase activity of 112600 U/l is obtained, the extracellular and intracellular yields of uricase in high cell density fermentation increased by 3.7fold and 3.5fold compared with the batch fermentation; the combined use of fed-batch culture and pH-controlled strategy increases the expression level of uricase significantly, the extracellular uricase production of 52.3 U/ml (approximately 2.1 g/l of protein) is obtained, which is much higher than that produced by recombinant Escherichia coli strains
Source tissue: cell culture (strain CGMCC 2.120 is used as source of uricase gene)
Molecular weight: 34000 Da (recombinant uricase determined by SDS-PAGE)
pH optimum: 6.5 (yield of recombinant uricase is significantly improved by the combined use of a high cell-density cultivation technique and a pH control strategy of switching culture pH from 5.5 to 6.5 in the induction phase); 8.5 (assay at)
pH stability: uricase activity in 50 h culture broth with pH values of 5.5 and 6.0 decreases more rapidly than that in cultures with pH values of 6.5 and 7.0, at pH 5.5, about 78% of initial uricase activity is lost within 25 h, under the same conditions, more than 85% of initial uricase activity remains in culture broth of pH 6.5 and 7.0, uricase activity in 66 h culture broth with pH 7.0 degrades much more rapidly than that in samples from 50 h culture, while for pH 6.5, the uricase is still stable, loss of uricase activity is caused by the degradation in acidic environment by proteases secreted by the host cells or releases from host cell lyses, low pH may cause instability of uricase
Cloning: uricase production by the recombinant Hansenula polymorpha strain MU200 harboring Candida utilis uricase gene under the control of methanol oxidase promoter using Saccharomyces cerevisiae alpha-factor signal peptide as the secretory sequence
Application: medicine (uricase is an important medical enzyme which can be used to determine urate in clinical analysis, to therapy gout, hyperuricemia, and tumor lysis syndrome)
Names used: Urate oxidase; uricase

Sundy, J.S.; Ganson, N.J.; Kelly, S.J.; Scarlett, E.L.; Rehrig, C.D.; Huang, W.; Hershfield, M.S. Pharmacokinetics and pharmacodynamics of intravenous PEGylated recombinant mammalian urate oxidase in patients with refractory gout (2007), Arthritis Rheum., 56, 1021-1028.
Organisms: Sus scrofa
Protein: UOX (P16164)
Variants: the recombinantly expressed porcine enzyme, with a C-terminal sequence from baboon uricase, is applicated to patients with refractory gout, due to a mutation in the uricase gene, by intravenous injection in a PEG-bound form, pharmacokinetics and pharmacodynamics, safety, and efficacy of the treatment in a clinical trial, overview
Application: medicine (the enzyme might be useful in the treatment of patients with refractory gout, overview)
Names used: uricase

Pession, A.; Melchionda, F.; Castellini, C. Pitfalls, prevention, and treatment of hyperuricemia during tumor lysis syndrome in the era of rasburicase (recombinant urate oxidase) (2008), Biologics, 2, 129-141.
Organisms: Saccharomyces cerevisiae
Natural substrates and products: rasburicase acts at the end of the purine catabolic pathway, and unlike allopurinol, it does not induce accumulation of xanthine or hypoxanthine; urate + O2 + H2O -> 5-hydroxyisourate + H2O2 (product: conversion to allantoin)
Specific activity: rasburicase causes enzymatic degradation of uric acid within blood, plasma and serum samples at room temperature, the genetic absence of this molecule in humans and its proteic nature together with poor accuracy in purifi cation and a slow production process confer a high immunogenicity to the compound, leading to elevated rate of hypersensivity reactions; rasburicase does not interact with allopurinol, cytarabine, methylprednisolone, methotrexate, mercaptopurine, thioguanine, etoposide, daunorubicin, cyclophosphamide, or vincristine; rasburicase maintains the same mechanism of action as the non-recombinant form of urate oxidase, but simply shows a significantly lower reaction rate; repeated use of rasburicase increases risk of hypersensitivity reactions: skin rashes (1.4%), urticaria, bronchospasm (1%), dyspnea, hypoxemia, and anaphylactic shock (1%)
Cloning: using the recombinant DNA technique, enzyme is obtained from a genetically modified Saccharomyces cerevisiae strain that expresses urate oxidase cDNA, cloned from a strain of Aspergillus flavus
Application: medicine (treatment od tumor lysis syndrome, recombinant urate oxidase is effective in reducing uric acid and preventing uric acid accumulation in patients with hematologic malignancies with hyperuricemia or at high risk of developing it, rasburicase represents an effective alternative to allopurinol to promptly reduce uric acid levels, improve patients electrolyte status, and reverse renal insufficiency)
Names used: Rasburicase (recombinant enzyme); Urate oxidase

Colloc'h, N.; Gabison, L.; Monard, G.; Altarsha, M.; Chiadmi, M.; Marassio, G.; Sopkova-de Oliveira Santos, J.; El Hajji, M.; Castro, B.; Abraini, J.H.; Prange, T. Oxygen pressurized X-ray crystallography: probing the dioxygen binding site in cofactorless urate oxidase and implications for its catalytic mechanism (2008), Biophys. J., 95, 2415-2422.
Organisms: Aspergillus flavus
Protein: uaZ (Q00511)
Reaction and mechanism: urate + O2 + H2O = 5-hydroxyisourate + H2O2 (catalytic mechanism, overview)
Natural substrates and products: urate + O2 + H2O -> 5-hydroxyisourate + H2O2
Substrates and products: urate + O2 + H2O -> 5-hydroxyisourate + H2O2 (dioxygen-binding site structure, overview)
Cofactors: the catalytic mechanism of UOX does not imply any cofactor
Metals and ions: the catalytic mechanism of UOX does not imply any metal ion
Inhibitors (-): 8-Azaxanthine (competitive inhibitor, binding structure, overview)
Crystal structure: recombinant enzyme in complex with inhibitor 8-azaxanthine in presence of O2 or Cl-, batch technique at room temperature, 10-15 mg/ml protein with an excess of 0.5-2 mg/ml of 8-azaxanthin in 50 mM Tris/HCl, pH 8.5, in the presence of 5-8% w/v PEG 8000 and 0.05 M NaCl, 24-48 h, X-ray diffraction structure determination and analysis at 1.6-1.7 A resolution
Cloning: expression in Saccharomyces cerevisiae
Names used: Uox

Lotfy, W. Production of a thermostable uricase by a novel Bacillus thermocatenulatus strain (2008), Biores. Technol., 99, 699-702.
Organisms: Geobacillus thermocatenulatus
Protein: E2 (Q88757) (partial sequence)
Natural substrates and products: urate + O2 + H2O -> 5-hydroxyisourate + H2O2 (ureide pathway)
Activators (+): uric acid (uric acid (0.3%) is an inducer for uricase production, concentrations higher than 0.3% do not enhance the enzyme productivity)
KM: 0.25 mM for uric acid (0.1 M sodium borate, pH 8.5 containing 2 mM uric acid, 30 mM 4-aminoantipyrine, 1.5% phenol and peroxidase (15 U/ml), 37°C, 20 min)
Specific activity: enzyme activity is 0.06 U/ml at pH 4.0; enzyme activity is 0.09 U/ml at pH 4.5; enzyme activity is 0.11 U/ml at pH 5.0; enzyme activity is 0.21 U/ml with potassium nitrate as nitrogen source; enzyme activity is 0.22 U/ml at pH 10.0; enzyme activity is 0.31 U/ml with ammonium sulfate as nitrogen source; enzyme activity is 0.32 U/ml with sodium glutamate as nitrogen source; enzyme activity is 0.37 U/ml at pH 5.5; enzyme activity is 0.42 U/ml at pH 9.5; enzyme activity is 0.45 U/ml with citric acid as carbon source; enzyme activity is 0.46 U/ml with glucose as carbon source; enzyme activity is 0.46 U/ml with peptone as nitrogen source; enzyme activity is 0.47 U/ml at pH 6.0; enzyme activity is 0.47 U/ml with lactose as carbon source; enzyme activity is 0.49 U/ml with starch as carbon source; enzyme activity is 0.57 U/ml at pH 9.0; enzyme activity is 0.57 U/ml with soybean flour as nitrogen source; enzyme activity is 0.63 U/ml at pH 8.5; enzyme activity is 0.65 U/ml with beef extract as nitrogen source; enzyme activity is 0.67 U/ml with sucrose as carbon source; enzyme activity is 0.69 U/ml with yeast extract as nitrogen source; enzyme activity is 0.72 U/ml at pH 8.0; enzyme activity is 0.78 U/ml with maize milk as nitrogen source; enzyme activity is 0.98 U/ml at pH 6.5; enzyme activity is 1.00 U/ml at pH 7.5; enzyme activity is 1.25 U/ml at pH 7.0; when the strain is cultured at 30°C at pH 7.0 for 30-36 h with of 0.6% corn steep liquor as nitrogen source, the uricase activity peaks at 1.25 U/ml
pH optimum: 7 (optimal pH for uricase production in culture flasks); 8.5 (assay at)
Thermal stability: 75 °C (enzyme is thermostable, after heat treatment at 75°C for 45 min, the uricase retains about 100% of its initial activity); 80 °C (70% of initial activity remains after 45 min at 80°C)
Application: medicine (determination of the urate concentration in blood and urine is required for the diagnosis of gout as urate accumulation is a causative factor of gout in humans)
Names used: Urate oxidase; uricase